EC 1.5.1.55: carboxyaminopropylagmatine dehydrogenase

Reaction catalysed:
- N(1)-[(S)-3-amino-3-carboxypropyl]agmatine + NADP(+) + H2O = L-aspartate 4-semialdehyde + agmatine + NADPH + H(+)
Comments:
- The enzyme, characterized from the cyanobacterium Synechocystis sp. PCC 6803, catalyzes the reductive condensation of agmatine and L-aspartate 4-semialdehyde.
- It participates in a biosynthetic pathway for spermidine.
Class: Oxidoreductases (EC 1.-.-.-) > Acting on the CH-NH group of donors (EC 1.5.-.-) > With NAD(+) or NADP(+) as acceptor (EC 1.5.1.-)
Rhea reactions: N(1)-[(S)-3-amino-3-carboxypropyl]agmatine + NADP(+) + H2O = L-aspartate 4-semialdehyde + agmatine + NADPH + H(+) (RHEA:78811)
Pathways recorded on its proteins:
- Amine and polyamine biosynthesis; spermidine biosynthesis (1)

Swiss-Prot proteins (1 in 1 organisms):
- Synechocystis sp. (strain ATCC 27184 / PCC 6803 / Kazusa): slr0049 (Q55131)
